RHEA:39987: 1,2,3-tri-(9Z-octadecenoyl)-glycerol + all-trans-retinol = all-trans-retinyl 9Z-octadecenoate + di-(9Z)-octadecenoylglycerol

Participants:
- 1,2,3-tri-(9Z-octadecenoyl)-glycerol [triolein]: CHEBI:53753; formula C57H104O6, charge 0; SMILES CCCCCCCC/C=C\CCCCCCCC(=O)OCC(COC(=O)CCCCCCC/C=C\CCCCCCCC)OC(=O)CCCCCCC/C=C\CCCCCCCC
- all-trans-retinol: CHEBI:17336; formula C20H30O, charge 0; SMILES CC1=C(/C=C/C(C)=C/C=C/C(C)=C/CO)C(C)(C)CCC1
- all-trans-retinyl 9Z-octadecenoate [all-trans-retinyl oleate]: CHEBI:70760; formula C38H62O2, charge 0; SMILES CCCCCCCC/C=C\CCCCCCCC(=O)OC/C=C(C)/C=C/C=C(C)/C=C/C1=C(C)CCCC1(C)C
- di-(9Z)-octadecenoylglycerol [dioleoylglycerol]: CHEBI:75945; formula C39H72O5, charge 0; SMILES [1*]OCC(COC(=O)CCCCCCC/C=C\CCCCCCCC)O[2*]
Reaction SMILES (left to right): CCCCCCCC/C=C\CCCCCCCC(=O)OCC(COC(=O)CCCCCCC/C=C\CCCCCCCC)OC(=O)CCCCCCC/C=C\CCCCCCCC.CC1=C(/C=C/C(C)=C/C=C/C(C)=C/CO)C(C)(C)CCC1>>CCCCCCCC/C=C\CCCCCCCC(=O)OC/C=C(C)/C=C/C=C(C)/C=C/C1=C(C)CCCC1(C)C.[1*]OCC(COC(=O)CCCCCCC/C=C\CCCCCCCC)O[2*]
Status: approved, chemically balanced.
Specific form of: a triacylglycerol + all-trans-retinol = an all-trans-retinyl ester + a diacylglycerol (RHEA:44676)

Enzymes curated in Swiss-Prot (5 proteins, 4 organisms):
- Homo sapiens (Human): PNPLA4, Patatin-like phospholipase domain-containing protein 4 (P41247; physiological direction left-to-right; experimental; PMID:17603008); PNPLA2, Patatin-like phospholipase domain-containing protein 2 (Q96AD5; physiological direction left-to-right; experimental; PMID:17603008)
- Bos taurus (Bovine): PNPLA2, Patatin-like phospholipase domain-containing protein 2 (Q2KI18; physiological direction left-to-right; by similarity)
- Mus musculus (Mouse): Pnpla2, Patatin-like phospholipase domain-containing protein 2 (Q8BJ56; physiological direction left-to-right; by similarity)
- Rattus norvegicus (Rat): Pnpla2, Patatin-like phospholipase domain-containing protein 2 (P0C548; physiological direction left-to-right; by similarity)

Literature: PMID:17603008
